Organism: Homo sapiens
Category: Metabolite Pathway / Drug Action

## Summary
Loratadine is a long-acting, second-generation, non-sedating tricyclic antihistamine (piperidine derivative) with selective antagonistic properties to peripheral histamine H1-receptors. Loratadine selectively inhibits H1-receptors primarily located on respiratory smooth muscle cells, vascular endothelial cells, the gastrointestinal tract, and immune cells. Unlike the first-generation antihistamines such as diphenhydramine, loratadine is a competitive histamine antagonist that does not cross the blood-brain barrier. Therefore, it does not affect the neurons of the central nervous system, thereby preventing daytime somnolence or sedation. Loratadine binds to H1-receptors in different cells and causes a decrease in vascular permeability (prevents edema and flushing), decreases smooth muscle tone (bronchodilation), and decreases the activation of the peripheral nociceptive receptors (decreases pain and pruritus). At high concentrations, second-generation antihistamines such as loratadine can inhibit histamine release from mast cells and basophils, thereby reducing ICAM-1 expression in epithelial cells and inhibiting type 1 hypersensitivity reactions (e.g., hay fever, urticaria, pruritus, edema). Allergies causes blood vessel dilation which causes swelling (edema) and fluid leakage. Loratadine inhibits the H1 histamine receptor on blood vessel endothelial cells. This normally activates the Gq signalling cascade which activates phospholipase C which catalyzes the production of Inositol 1,4,5-trisphosphate (IP3) and Diacylglycerol (DAG). Because of the inhibition, IP3 doesn't activate the release of calcium from the sarcoplasmic reticulum, and DAG doesn't activate the release of calcium into the cytosol of the endothelial cell. This causes a low concentration of calcium in the cytosol, and it, therefore, cannot bind to calmodulin. Calcium bound calmodulin is required for the activation of the calmodulin-binding domain of nitric oxide synthase. The inhibition of nitric oxide synthesis prevents the activation of myosin light chain phosphatase. This causes an accumulation of myosin light chain-phosphate which causes the muscle to contract and the blood vessel to constrict, decreasing the swelling and fluid leakage from the blood vessels caused by allergens.

## Proteins
Protein kinase C alpha type (PRKCA, P17252); Histamine H1 receptor (HRH1, P35367); Nitric oxide synthase, endothelial (NOS3, P29474); Voltage-dependent P/Q-type calcium channel subunit alpha-1A (CACNA1A, O00555); Voltage-dependent L-type calcium channel subunit beta-1 (CACNB1, Q02641); Voltage-dependent calcium channel subunit alpha-2/delta-2 (CACNA2D2, Q9NY47); Inositol 1,4,5-trisphosphate receptor type 1 (ITPR1, Q14643); Myosin light chain 3 (MYL3, P08590); Calmodulin-1 (CALM1, P0DP23); Myosin light chain kinase, smooth muscle (MYLK, Q15746); Phospholipase; Calmodulin

## Genes in the diagram
GNAQ, PLCB1, PPP1CB

## Compounds and other labels in the diagram
Activation; Calcium; Citrulline; diacylglycerol; FAD; Flavin Mononucleotide; Histamine; Hydrogen Ion; Inhibition; Inositol 1,4,5-trisphosphate; L-Arginine; Loratadine; Magnesium; Manganese; NADP; NADPH; Nitric oxide; Oxygen; Phosphatidylinositol 4,5-bisphosphate; Protein; Tetrahydrobiopterin; Water

## References
PMID 22035879, PMID 7913608, PMID 2174351, PMID 26499181, PMID 31194418, PMID 2890562, PMID 6701456, PMID 6387510, PMID 1678430, PMID 4074605, PMID 29126136, PMID 6385987, PMID 7925473, PMID 12508121, PMID 3417683

Pathway: Loratadine H1-Antihistamine Blood Vessel Constriction Action Pathway (SMP0175030)